# PsrA regulon

Organism: Pseudomonas protegens Pf-5
Source: CollecTF

Activated targets (1):
- PFL_6285: site CAAAGATTACTTTT at NC_004129.6:1382509-1382522, Beta-gal reporter assay, Multiple sequence alignment (MSA), Site directed mutagenesis, Visual sequence inspection, PMID 20048056

Repressed targets (1):
- PFL_1950: site GAAACGTATGTTTC at NC_004129.6:2177190-2177203, Beta-gal reporter assay, EMSA, Multiple sequence alignment (MSA), Site directed mutagenesis, Western blot (quantitative) expression analysis, PMID 23209661; site CAAACAAGTGTTTG at NC_004129.6:2177203-2177216, Beta-gal reporter assay, EMSA, Multiple sequence alignment (MSA), Site directed mutagenesis, Western blot (quantitative) expression analysis, PMID 23209661

Regulator gene: Q4KFB4
